BCL7A (BAF chromatin remodeling complex subunit BCL7A)
Homo sapiens, CollecTRI2

Regulator class: candidate transcription cofactor
Content: signed links from curated resources and from text mining of abstracts (ExTRI2); counts in brackets are statements of an increase or a decrease

Activated targets (1):
- BCL2 (BCL2 apoptosis regulator): ExTRI2; PMID 10496350

Targets with no sign in the literature, given a positive sign by the database's default rules (2):
- HMGCS1 (3-hydroxy-3-methylglutaryl-CoA synthase 1): ExTRI2; PMID 36941700
- IRF7 (interferon regulatory factor 7): ExTRI2; PMID 36941700
